EAF1 (ELL associated factor 1)
Signalling relations curated in SPIKE. Organism: Homo sapiens.

- Interacts with: MRGBP (Y2H) [PMID 17145710]; RUVBL2 (Y2H) [PMID 17145710]; RUVBL1 (Y2H) [PMID 17145710]; ACTL6A (Y2H) [PMID 17145710]; VPS72 (Y2H) [PMID 17145710]